nicotine degradation II (pyrrolidine pathway) (MetaCyc pathway)

12 reactions in ModelSEED biochemistry, ordered through shared intermediates.

1. Maleate <=> Fumarate
  Maleate cis-trans-isomerase, rxn00803; EC 5.2.1.1
2. NH3 + Maleate <=> H2O + Maleamate
  maleamate amidohydrolase, rxn02523; EC 3.5.1.107
3. H2O + N-Formyl maleamic acid <=> Formate + H+ + Maleamate
  N-formylmaleamic acid amidohydrolase, rxn12748; EC 3.5.1.106
4. Nicotine + Acceptor <=> N-methylmyosmine + Donor-H2
  nicotine dehydrogenase, rxn23364; EC 1.3.99.-
5. 1-butanone, 4-(methylamino)-1-(3-pyridinyl)- => H2O + N-methylmyosmine
  RXN-13077.c, rxn23365
6. H2O + O2 + 1-butanone, 4-(methylamino)-1-(3-pyridinyl)- => H2O2 + Methanamine + 4-Oxo-1-(3-pyridyl)-1-butanone
  pesudooxynicotine oxidase, rxn23373; EC 1.4.3.-, 1.4.3.24
7. H2O + NADP + 4-Oxo-1-(3-pyridyl)-1-butanone => NADPH + 2 H+ + 3-Succinoylpyridine
  3-succinoylsemialdehyde-pyridine dehydrogenase, rxn23374; EC 1.2.1.-, 1.2.1.83; dG'0 -8.6 +/- 0.4 kcal/mol (eQuilibrator)
8. H2O + 3-Succinoylpyridine + Acceptor <=> 6-Hydroxy-3-succinoylpyridine + Donor-H2
  RXN-13082.c, rxn23368
9. NADH + O2 + 3 H+ + 6-Hydroxy-3-succinoylpyridine => H2O + NAD + 4-Oxobutanoate + 2,5-Dihydroxypyridine
  6-hydroxy-3-succinoyl-pyridine 3-monooxygenase, rxn23367; EC 1.14.13.-
10. H2O + NADP + 4-Oxobutanoate => NADPH + Succinate + 2 H+
  Succinate-semialdehyde:NADP+ oxidoreductase, rxn00509; EC 1.2.1.16, 1.2.1.79; dG'0 -8.0 +/- 0.7 kcal/mol (eQuilibrator)
11. O2 + 2,5-Dihydroxypyridine => H+ + N-Formyl maleamic acid
  2,5-dihydroxypyridine:oxygen 5,6-oxidoreductase, rxn12749; EC 1.13.11.9
12. 2 NADH + O2 + 2 H+ + 6-Hydroxy-3-succinoylpyridine => H2O + 2 NAD + 4-Oxobutanoate + 2,5-Dihydroxypyridine
  4-(6-hydroxypyridin-3-yl)-4-oxobutanoate,NADH:oxygen oxidoreductase (3-hydroxylating, succinate semialdehyde releasing), rxn39954; EC 1.14.13.163

Classes: Nicotine Degradation; Degradation/Utilization/Assimilation-Other; Degradation/Utilization/Assimilation